Pathway figure: Insulin signaling also controls mTOR pathway that inhibits autophagy
Paper: Alzheimer's Disease and Type 2 Diabetes: A Critical Assessment of the Shared Pathological Traits. Shreyasi Chatterjee, et al. Front Neurosci. 2018;12:383. PMC6008657, F3
Possible Homo sapiens genes, matched automatically to the figure's text: ATG5, ATG12, ULK1, MTOR, ATG13

Caption: Insulin signaling also controls mTOR pathway that inhibits autophagy. Both insulin resistance in Type 2 Diabetes and Alzheimer's disease impairs the formation of autophagosomes and disrupts lysosomal function. Autophagosomes fuse with lysosomes to form autolysosomes. These autolysosomes have impaired lysosomal function in AD and T2DM and accumulate Aβ and tau aggregates. Undigested toxic aggregates are secreted out of the neurons and propagate toxic oligomers in adjacent neurons.
